ethyl maltol
Homo sapiens, Comparative Toxicogenomics Database, MeSH C052408

Ethyl maltol results in increased expression of mRNA:
- CDKN1A, SFN, TFRC (PMID 37606557)

Ethyl maltol results in decreased expression of protein:
- FTL (PMID 37606557)

Ethyl maltol results in increased expression of protein:
- H2AX (PMID 37606557)

Interactions in context:
- [APP protein co-treated with ethyl maltol] results in increased expression of CDKN1A mRNA (PMID 37606557)
- APP protein inhibits the reaction [ethyl maltol results in increased expression of H2AX protein] (PMID 37606557)
- APP protein inhibits the reaction [ethyl maltol results in increased expression of SFN mRNA] (PMID 37606557)
- [ethyl maltol results in increased susceptibility to [Copper Sulfate results in increased abundance of Copper]] which results in increased phosphorylation of ATM protein (PMID 33271249)
- [ethyl maltol results in increased susceptibility to [Copper Sulfate results in increased abundance of Copper]] which results in increased expression of FTL mRNA (PMID 33271249)
- [ethyl maltol results in increased susceptibility to [Copper Sulfate results in increased abundance of Copper]] which results in increased expression of HMOX1 mRNA (PMID 33271249)
- [ethyl maltol results in increased susceptibility to [Copper Sulfate results in increased abundance of Copper]] which results in increased expression of HMOX1 protein (PMID 33271249)

Effects on cell and tissue processes:
- [ethyl maltol results in increased susceptibility to [Copper Sulfate results in increased abundance of Copper]] which results in increased apoptotic process, in Lung, Cell Line, Tumor (PMID 33271249)
- ethyl maltol affects cellular iron ion homeostasis, in Neurons, Cell Line, Tumor, Intracellular Space (PMID 37606557)
- [ethyl maltol affects cellular iron ion homeostasis] which results in increased abundance of Iron, in Neurons, Cell Line, Tumor, Intracellular Space (PMID 37606557)
- APP protein inhibits the reaction [ethyl maltol results in decreased cellular metabolic process], in Neurons, Cell Line, Tumor (PMID 37606557)
- ethyl maltol results in decreased cellular metabolic process, in Lung, Epithelial Cells, Cell Line (PMID 30808901)
- ethyl maltol results in decreased cellular metabolic process, in Neurons, Cell Line, Tumor (PMID 37606557)
- [ethyl maltol results in increased susceptibility to [ammonium ferrous sulfate results in increased abundance of Iron]] which results in decreased cellular metabolic process, in HEK293 Cells (PMID 33271249)
- [ethyl maltol results in increased susceptibility to [ammonium ferrous sulfate results in increased abundance of Iron]] which results in decreased cellular metabolic process, in Lung, Fibroblasts, Cell Line (PMID 33271249)
- [ethyl maltol results in increased susceptibility to [Copper Sulfate results in increased abundance of Copper]] which results in decreased cellular metabolic process, in Lung, Cell Line, Tumor (PMID 33271249)
- [ethyl maltol results in increased susceptibility to [Copper Sulfate results in increased abundance of Copper]] which results in decreased cellular metabolic process, in A549 Cells (PMID 33271249)
- [ethyl maltol results in increased susceptibility to [Copper Sulfate results in increased abundance of Copper]] which results in increased cellular response to DNA damage stimulus, in Lung, Cell Line, Tumor (PMID 33271249)
- APP protein inhibits the reaction [[ethyl maltol results in increased DNA catabolic process, endonucleolytic] which results in increased expression of H2AX protein], in Neurons, Cell Line, Tumor (PMID 37606557)
- ethyl maltol results in increased DNA catabolic process, endonucleolytic, in Neurons, Cell Line, Tumor (PMID 37606557)
- [ethyl maltol results in increased DNA catabolic process, endonucleolytic] which results in increased expression of H2AX protein, in Neurons, Cell Line, Tumor (PMID 37606557)
- [Copper Sulfate results in increased abundance of Copper] promotes the reaction [[ethyl maltol affects reactive oxygen species metabolic process] which results in increased abundance of Reactive Oxygen Species], in Lung, Cell Line, Tumor (PMID 33271249)
- ethyl maltol affects reactive oxygen species metabolic process, in Lung, Cell Line, Tumor (PMID 33271249)
- [ethyl maltol affects reactive oxygen species metabolic process] which results in increased abundance of Reactive Oxygen Species, in Lung, Cell Line, Tumor (PMID 33271249)
